Candidate Homo sapiens genes, from OCR of the figure and alias matching: C2, CS, C5, KLHL27

Caption: Comparison between the biosynthesis of isoprenoids in photosynthetic organisms (A) and the biosynthesis pathway proposed in haloarchaea (B). C5 prenyl units are synthesized via the mevalonate pathway starting from two acetyl-CoA molecules and C2 unit arising from amino acid degradation. Cis- and trans-prenyl chains are derived through head-tail (HT) condensation steps with isopentenyl-diphosphate (IPP). C15 and C20 prenyl chains are modified by head-head condensations and desaturase reactions. Genes coding for the enzymes catalysing those reactions have been identified in the Halobacterium salinarum genome. β-Carotene is the precursor for retinal synthesis while lycopene is the precursor for bacterioruberines in the pathway proposed from the Halobacterium salinarum’s genomic analysis []. Preliminary evidence from other genomic analysis (Haloferax sp.) also support this proposal []. Details about genes, enzymes and chemical reactions involved in retinal and bacterioruberines synthesis are far from known. There are not reports about the biosynthesis reactions of other carotenoids such as zeaxanthin, canthaxanthin, astaxanthin, etc. in haloarchaea. GPP = geranyl diphosphate; FPP = farnesyl diphosphate; GGPP = geranylgeranyl diphosphate.
Paper: Carotenoids from Haloarchaea and Their Potential in Biotechnology. Montserrat Rodrigo-Baños, et al. Mar Drugs. 2015 Sep;13(9):5508-5532. PMC4584337, F2
Pathway figure: Comparison between the biosynthesis of isoprenoids in photosynthetic organisms (A) and the biosynthesis pathway proposed in haloarchaea (B)
